NorR regulon
Shewanella sediminis HAW-EB3, RegPrecise 3

Biological process: Nitrosative stress response
Effector: Nitric oxide
Regulator family: Fis
Regulator locus tag: Ssed_3823
Regulog: NorR - Shewanellaceae
Regulator type: Transcription factor
Regulation mode: activator (repressor)
Size: 4 genes in 3 operons
Method: comparative genomics reconstruction; positions are relative to the first gene's start codon

Regulated operons:
- norV-norW. Sites: TCCTGTTATTAAGACACTC at -213 (score 4.1); TAGTGTTGATATGACACTG at -176 (score 4.6); CAATGTCTTTTGGACAGTT at -157 (score 4.1); GCATGTCTTTATGACATCT at -133 (score 4). Genes: norV (Ssed_4053): Anaerobic nitric oxide reductase flavorubredoxin; norW (Ssed_4052): Nitric oxide reductase FlRd-NAD(+) reductase (EC 1.18.1.-).
- norB. Sites: AAGTGTAAAAATGACACTG at -171 (score 4.9); GGCTGTTATTAAGACACTA at -153 (score 4.3); GGGTGTCCTAATGACACAA at -129 (score 4.5). Genes: norB (Ssed_3822): Nitric-oxide reductase (EC 1.7.99.7), quinol-dependent.
- norR. Sites: TTTTGTATTTATGACAGCA at -160 (score 4.1); AAATGTCAATATGACAAGC at -136 (score 5.2). Genes: norR (Ssed_3823): anaerobic nitric oxide reductase transcription regulator, Fis family.
